# Ribosylhopane
KEGG compound C21118

Properties:
Formula: C35H60O4
Exact mass: 544.4492
Mol weight: 544.8485

Reactions:
Adenosylhopane + H2O <=> Ribosylhopane + Adenine (R11113)
Ribosylhopane <=> Bacteriohopanetetrol (R11114)
Ribosylhopane + L-Glutamate <=> Aminobacteriohopanetriol + 2-Oxoglutarate (R11118)

Cross-references:
PubChem: 312642087
